3-hydroxyisobutyryl-CoA hydrolase, mitochondrial (HIBCH, UniProt Q6NVY1)

Organism: Homo sapiens
EC: 3.1.2.4

Function:
Hydrolyzes 3-hydroxyisobutyryl-CoA (HIBYL-CoA), a saline catabolite. Has high activity toward isobutyryl-CoA. Could be an isobutyryl-CoA dehydrogenase that functions in valine catabolism. Also hydrolyzes 3-hydroxypropanoyl-CoA.

Reactions catalysed:
(S)-3-Hydroxyisobutyryl-CoA + Water => (S)-3-Hydroxyisobutyric acid + Coenzyme A
3-Hydroxypropionyl-CoA + Water <=> Hydroxypropionic acid + Coenzyme A